# WDR35
Organism: Homo sapiens
Identifier: Q9P2L0
Protein name: WD repeat-containing protein 35

Regulation collected from pathway and interaction resources:
- AR (Androgen receptor) regulates transcription of WDR35 [HTRIdb; PMID 20610535]
- FOXP3 (Forkhead box protein P3) regulates transcription of WDR35 [HTRIdb; PMID 20554955]
- Binding partners, no direction known: IFT43 [HINT, IntAct; PMID 27932497, 33961781, 36462505, 36775821]

Intercellular roles and location: intracellular, transmembrane